iSbBS512_1146: Membrane Lipid Metabolism
Organism: Shigella boydii CDC 3083-94
52 reactions and 14 genes.

reaction | equation | compartment | EC | gene rule | PMID
Acyl-CoA dehydrogenase (octadecanoyl-CoA) | FAD + Stearoyl-CoA (n-C18:0CoA) <-> FADH2 + Trans-Octadec-2-enoyl-CoA | cytosol | - | fadE [SbBS512_E0217] | -
3-cis-2-trans-enoyl-CoA isomerase | Octadecenoyl-CoA (n-C18:1CoA) <-> Trans-Octadec-2-enoyl-CoA | cytosol | 5.3.3.8 | fadB [SbBS512_E4316] | -
3-hydroxyacyl-CoA dehydratase (3-hydroxyoctadecanoyl-CoA) | (S)-3-Hydroxyoctadecanoyl-CoA <-> H2O + Trans-Octadec-2-enoyl-CoA | cytosol | 4.2.1.134, 4.2.1.17 | fadB [SbBS512_E4316] or fadJ [SbBS512_E2721] | -
Acyl-CoA dehydrogenase (butanoyl-CoA) | Butanoyl-CoA + FAD <-> Crotonoyl-CoA + FADH2 | cytosol | 1.3.99.3, 1.3.8.1, 1.3.99.-, 1.3.3.6, 1.3.8.7 | fadE [SbBS512_E0217] | -
3-hydroxyacyl-CoA dehydratase (3-hydroxybutanoyl-CoA) | (S)-3-Hydroxybutanoyl-CoA <-> Crotonoyl-CoA + H2O | cytosol | 4.2.1.150, 4.2.1.17, 4.2.1.55 | fadB [SbBS512_E4316] or fadJ [SbBS512_E2721] | -
Acyl-CoA dehydrogenase (hexanoyl-CoA) | FAD + Hexanoyl-CoA (n-C6:0CoA) <-> FADH2 + Trans-Hex-2-enoyl-CoA | cytosol | 1.3.99.3 | fadE [SbBS512_E0217] | -
3-hydroxyacyl-CoA dehydratase (3-hydroxyhexanoyl-CoA) | (S)-3-Hydroxyhexanoyl-CoA <-> H2O + Trans-Hex-2-enoyl-CoA | cytosol | 4.2.1.17, 4.2.1.74 | fadB [SbBS512_E4316] or fadJ [SbBS512_E2721] | -
Acyl-CoA dehydrogenase (octanoyl-CoA) | FAD + Octanoyl-CoA (n-C8:0CoA) <-> FADH2 + Trans-Oct-2-enoyl-CoA | cytosol | 1.3.99.3, 1.3.99.-, 1.3.3.6, 1.3.8.8, 1.3.8.7 | fadE [SbBS512_E0217] | -
3-hydroxyacyl-CoA dehydratase (3-hydroxyoctanoyl-CoA) | (S)-3-Hydroxyoctanoyl-CoA <-> H2O + Trans-Oct-2-enoyl-CoA | cytosol | 4.2.1.17, 4.2.1.74 | fadB [SbBS512_E4316] or fadJ [SbBS512_E2721] | -
Acyl-CoA dehydrogenase (decanoyl-CoA) | Decanoyl-CoA (n-C10:0CoA) + FAD <-> Trans-Dec-2-enoyl-CoA + FADH2 | cytosol | 1.3.99.3 | fadE [SbBS512_E0217] | -
3-hydroxyacyl-CoA dehydratase (3-hydroxydecanoyl-CoA) | (S)-3-Hydroxydecanoyl-CoA <-> Trans-Dec-2-enoyl-CoA + H2O | cytosol | 4.2.1.17, 4.2.1.74 | fadB [SbBS512_E4316] or fadJ [SbBS512_E2721] | -
Acyl-CoA dehydrogenase (dodecanoyl-CoA) | Dodecanoyl-CoA (n-C12:0CoA) + FAD <-> Trans-Dodec-2-enoyl-CoA + FADH2 | cytosol | 1.3.99.3, 1.3.99.-, 1.3.3.6, 1.3.8.8, 1.3.8.7 | fadE [SbBS512_E0217] | -
3-hydroxyacyl-CoA dehydratase (3-hydroxydodecanoyl-CoA) | (S)-3-Hydroxydodecanoyl-CoA <-> Trans-Dodec-2-enoyl-CoA + H2O | cytosol | 4.2.1.17, 4.2.1.74 | fadB [SbBS512_E4316] or fadJ [SbBS512_E2721] | -
Acyl-CoA dehydrogenase (tetradecanoyl-CoA) | FAD + Tetradecanoyl-CoA (n-C14:0CoA) <-> FADH2 + Trans-Tetradec-2-enoyl-CoA | cytosol | 1.3.99.3, 1.3.8.9, 1.3.99.-, 1.3.3.6, 1.3.8.8, 1.3.8.7 | fadE [SbBS512_E0217] | -
3-cis-2-trans-enoyl-CoA isomerase | Tetradecenoyl-CoA (n-C14:1CoA) <-> Trans-Tetradec-2-enoyl-CoA | cytosol | 5.3.3.8 | fadB [SbBS512_E4316] | -
3-hydroxyacyl-CoA dehydratase (3-hydroxytetradecanoyl-CoA) | (S)-3-Hydroxytetradecanoyl-CoA <-> H2O + Trans-Tetradec-2-enoyl-CoA | cytosol | 4.2.1.17, 4.2.1.74 | fadB [SbBS512_E4316] or fadJ [SbBS512_E2721] | -
3-cis-2-trans-enoyl-CoA isomerase | Hexadecenoyl-CoA (n-C16:1CoA) <-> Trans-Hexadec-2-enoyl-CoA | cytosol | 5.3.3.8 | fadB [SbBS512_E4316] | -
Acyl-CoA dehydrogenase (hexadecanoyl-CoA) | FAD + Palmitoyl-CoA (n-C16:0CoA) <-> FADH2 + Trans-Hexadec-2-enoyl-CoA | cytosol | 1.3.99.3, 1.3.8.9, 1.3.99.-, 1.3.3.6, 1.3.8.8, 1.3.8.7 | fadE [SbBS512_E0217] | -
3-hydroxyacyl-CoA dehydratase (3-hydroxyhexadecanoyl-CoA) | (S)-3-Hydroxyhexadecanoyl-CoA <-> H2O + Trans-Hexadec-2-enoyl-CoA | cytosol | 4.2.1.17, 4.2.1.74 | fadB [SbBS512_E4316] or fadJ [SbBS512_E2721] | -
3-cis-2-trans-enoyl-CoA isomerase | Hexadecenoyl-CoA (n-C16:1CoA) -> Trans-Hexadec-2-enoyl-CoA | cytosol | 5.3.3.8 | fadB [SbBS512_E4316] | -
3-cis-2-trans-enoyl-CoA isomerase | Octadecenoyl-CoA (n-C18:1CoA) -> Trans-Octadec-2-enoyl-CoA | cytosol | 5.3.3.8 | fadB [SbBS512_E4316] | -
3-cis-2-trans-enoyl-CoA isomerase | Tetradecenoyl-CoA (n-C14:1CoA) -> Trans-Tetradec-2-enoyl-CoA | cytosol | 5.3.3.8 | fadB [SbBS512_E4316] | -
Acetyl-CoA C-acetyltransferase | 2 Acetyl-CoA <-> Acetoacetyl-CoA + CoA | cytosol | 2.3.1.9 | fadI [SbBS512_E2722] or fadA [SbBS512_E4315] | -
3-hydroxyacyl-CoA dehydrogenase (acetoacetyl-CoA) | Acetoacetyl-CoA + H+ + NADH <-> (S)-3-Hydroxybutanoyl-CoA + NAD+ | cytosol | 1.1.1.35 | fadB [SbBS512_E4316] or fadJ [SbBS512_E2721] | -
3-hydroxyacyl-CoA dehydrogenase (acetoacetyl-CoA) | (S)-3-Hydroxybutanoyl-CoA + NAD+ -> Acetoacetyl-CoA + H+ + NADH | cytosol | 1.1.1.35 | fadB [SbBS512_E4316] or fadJ [SbBS512_E2721] | -
Acetyl-CoA C-acyltransferase (butanoyl-CoA) (r) | Acetyl-CoA + Butanoyl-CoA <-> 3-Oxohexanoyl-CoA + CoA | cytosol | 2.3.1.9, 2.3.1.16 | fadI [SbBS512_E2722] or fadA [SbBS512_E4315] | -
3-hydroxyacyl-CoA dehydrogenase (3-oxohexanoyl-CoA) | 3-Oxohexanoyl-CoA + H+ + NADH <-> (S)-3-Hydroxyhexanoyl-CoA + NAD+ | cytosol | 1.1.1.35, 1.1.1.211 | fadB [SbBS512_E4316] or fadJ [SbBS512_E2721] | -
3-hydroxyacyl-CoA dehydrogenase (3-oxohexanoyl-CoA) | (S)-3-Hydroxyhexanoyl-CoA + NAD+ -> 3-Oxohexanoyl-CoA + H+ + NADH | cytosol | 1.1.1.35, 1.1.1.211 | fadB [SbBS512_E4316] or fadJ [SbBS512_E2721] | -
Acetyl-CoA C-acyltransferase (hexanoyl-CoA) (r) | Acetyl-CoA + Hexanoyl-CoA (n-C6:0CoA) <-> 3-Oxooctanoyl-CoA + CoA | cytosol | 2.3.1.9 | fadI [SbBS512_E2722] or fadA [SbBS512_E4315] | -
3-hydroxyacyl-CoA dehydrogenase (3-oxooctanoyl-CoA) | 3-Oxooctanoyl-CoA + H+ + NADH <-> (S)-3-Hydroxyoctanoyl-CoA + NAD+ | cytosol | 1.1.1.35, 1.1.1.211 | fadB [SbBS512_E4316] or fadJ [SbBS512_E2721] | -
3-hydroxyacyl-CoA dehydrogenase (3-oxooctanoyl-CoA) | (S)-3-Hydroxyoctanoyl-CoA + NAD+ -> 3-Oxooctanoyl-CoA + H+ + NADH | cytosol | 1.1.1.35, 1.1.1.211 | fadJ [SbBS512_E2721] or fadB [SbBS512_E4316] | -
Acetyl-CoA C-acyltransferase (octanoyl-CoA) (r) | Acetyl-CoA + Octanoyl-CoA (n-C8:0CoA) <-> 3-Oxodecanoyl-CoA + CoA | cytosol | 2.3.1.9, 2.3.1.16 | fadI [SbBS512_E2722] or fadA [SbBS512_E4315] | -
3-hydroxyacyl-CoA dehydrogenase (3-oxodecanoyl-CoA) | 3-Oxodecanoyl-CoA + H+ + NADH <-> (S)-3-Hydroxydecanoyl-CoA + NAD+ | cytosol | 1.1.1.35, 1.1.1.211 | fadB [SbBS512_E4316] or fadJ [SbBS512_E2721] | -
3-hydroxyacyl-CoA dehydrogenase (3-oxodecanoyl-CoA) | (S)-3-Hydroxydecanoyl-CoA + NAD+ -> 3-Oxodecanoyl-CoA + H+ + NADH | cytosol | 1.1.1.35, 1.1.1.211 | fadB [SbBS512_E4316] or fadJ [SbBS512_E2721] | -
Acetyl-CoA C-acyltransferase (decanoyl-CoA) (r) | Acetyl-CoA + Decanoyl-CoA (n-C10:0CoA) <-> 3-Oxododecanoyl-CoA + CoA | cytosol | 2.3.1.9 | fadI [SbBS512_E2722] or fadA [SbBS512_E4315] | -
3-hydroxyacyl-CoA dehydrogenase (3-oxododecanoyl-CoA) | 3-Oxododecanoyl-CoA + H+ + NADH <-> (S)-3-Hydroxydodecanoyl-CoA + NAD+ | cytosol | 1.1.1.35, 1.1.1.211 | fadB [SbBS512_E4316] or fadJ [SbBS512_E2721] | -
3-hydroxyacyl-CoA dehydrogenase (3-oxododecanoyl-CoA) | (S)-3-Hydroxydodecanoyl-CoA + NAD+ -> 3-Oxododecanoyl-CoA + H+ + NADH | cytosol | 1.1.1.35, 1.1.1.211 | fadB [SbBS512_E4316] or fadJ [SbBS512_E2721] | -
Acetyl-CoA C-acyltransferase (dodecanoyl-CoA) (r) | Acetyl-CoA + Dodecanoyl-CoA (n-C12:0CoA) <-> 3-Oxotetradecanoyl-CoA + CoA | cytosol | 2.3.1.9, 2.3.1.16 | fadI [SbBS512_E2722] or fadA [SbBS512_E4315] | -
3-hydroxyacyl-CoA dehydrogenase (3-oxotetradecanoyl-CoA) | 3-Oxotetradecanoyl-CoA + H+ + NADH <-> (S)-3-Hydroxytetradecanoyl-CoA + NAD+ | cytosol | 1.1.1.35, 1.1.1.211 | fadB [SbBS512_E4316] or fadJ [SbBS512_E2721] | -
3-hydroxyacyl-CoA dehydrogenase (3-oxotetradecanoyl-CoA) | (S)-3-Hydroxytetradecanoyl-CoA + NAD+ -> 3-Oxotetradecanoyl-CoA + H+ + NADH | cytosol | 1.1.1.35, 1.1.1.211 | fadB [SbBS512_E4316] or fadJ [SbBS512_E2721] | -
Acetyl-CoA C-acyltransferase (tetradecanoyl-CoA) (r) | Acetyl-CoA + Tetradecanoyl-CoA (n-C14:0CoA) <-> 3-Oxohexadecanoyl-CoA + CoA | cytosol | 2.3.1.9, 2.3.1.16, 2.3.1.155 | fadI [SbBS512_E2722] or fadA [SbBS512_E4315] | -
3-hydroxyacyl-CoA dehydrogenase (3-oxohexadecanoyl-CoA) | 3-Oxohexadecanoyl-CoA + H+ + NADH <-> (S)-3-Hydroxyhexadecanoyl-CoA + NAD+ | cytosol | 1.1.1.35, 1.1.1.211 | fadB [SbBS512_E4316] or fadJ [SbBS512_E2721] | -
3-hydroxyacyl-CoA dehydrogenase (3-oxohexadecanoyl-CoA) | (S)-3-Hydroxyhexadecanoyl-CoA + NAD+ -> 3-Oxohexadecanoyl-CoA + H+ + NADH | cytosol | 1.1.1.35, 1.1.1.211 | fadB [SbBS512_E4316] or fadJ [SbBS512_E2721] | -
Acetyl-CoA acyltransferase (hexadecanoyl-CoA), (r) | 3-Oxooctadecanoyl-CoA + CoA <-> Acetyl-CoA + Palmitoyl-CoA (n-C16:0CoA) | cytosol | - | fadI [SbBS512_E2722] or fadA [SbBS512_E4315] | -
Acetyl-CoA carboxylase | Acetyl-CoA + ATP + Bicarbonate -> ADP + H+ + Malonyl CoA + Phosphate | cytosol | 6.4.1.2 | accA [SbBS512_E0178] and accD [SbBS512_E2694] and accB [SbBS512_E3287] and accC [SbBS512_E3288] | -
Malonyl-CoA-ACP transacylase | Acyl carrier protein + Malonyl CoA <-> CoA + Malonyl-[acyl-carrier protein] | cytosol | 2.3.1.85, 2.3.1.86, 2.3.1.0, 2.3.1.39, 2.3.1.- | acpP [SbBS512_E2230] and fabD [SbBS512_E2232] | -
Beta-ketoacyl-ACP synthase | Acetyl-ACP + H+ + Malonyl-[acyl-carrier protein] -> Acyl carrier protein + Acetoacetyl-ACP + CO2 | cytosol | 2.3.1.180, 2.3.1.85, 2.3.1.86, 2.3.1.179, 2.3.1.-, 2.3.1.41 | fabB [SbBS512_E2701] or fabF [SbBS512_E2229] | -
Acetyl-CoA ACP transacylase | Acyl carrier protein + Acetyl-CoA <-> Acetyl-ACP + CoA | cytosol | 2.3.1.180, 2.3.1.85, 2.3.1.86, 2.3.1.179, 2.3.1.-, 2.3.1.38, 2.3.1.41 | acpP [SbBS512_E2230] and fabH [SbBS512_E2233] | -
Beta-ketoacyl-ACP synthase (2) | Acetyl-CoA + H+ + Malonyl-[acyl-carrier protein] -> Acetoacetyl-ACP + CO2 + CoA | cytosol | 2.3.1.180 | fabH [SbBS512_E2233] | -
Malonyl-ACP decarboxylase | H+ + Malonyl-[acyl-carrier protein] -> Acetyl-ACP + CO2 | cytosol | 4.1.1.87 | fabB [SbBS512_E2701] | -
3-hydroxyacyl-CoA dehydrogenase (3-oxooctadecanoyl-CoA), peroxisomal | 3-Oxooctadecanoyl-CoA + H+ + NADH <-> (S)-3-Hydroxyoctadecanoyl-CoA + NAD+ | cytosol | 1.1.1.35 | fadB [SbBS512_E4316] or fadJ [SbBS512_E2721] | -
3-hydroxyacyl-CoA dehydrogenase (3-oxooctadecanoyl-CoA) | (S)-3-Hydroxyoctadecanoyl-CoA + NAD+ -> 3-Oxooctadecanoyl-CoA + H+ + NADH | cytosol | 1.1.1.35 | fadB [SbBS512_E4316] or fadJ [SbBS512_E2721] | -